GDP-fucose synthase (GDP-L-fucose synthase, fcl, UniProt P32055)

Organism: Escherichia coli K-12
EC: 1.1.1.271

Function:
Involved in catalytic activity. Two step NADP-dependent conversion of GDP-4-dehydro-6- deoxy-D-mannose to GDP-fucose, involving an epimerase and a reductase reaction.

Reactions catalysed:
GDP-4-Dehydro-6-deoxy-D-mannose + NADPH + Hydrogen Ion => GDP-L-fucose + NADP
GDP-4-dehydro-6-deoxy-α-D-mannose + NADPH + Hydrogen Ion => NADP + GDP-β-L-fucose